Compound: Acroptilin
KEGG compound C09288
Also called: Chlorohyssopifolin C

Properties
- Formula: C19H23ClO7
- Exact mass: 398.1132
- Mol weight: 398.83

Classification
- Phytochemical compounds > Terpenoids > Sesquiterpenoids (C15) > Guaianolide

Cross-references
- CAS: 41787-75-1
- PubChem: 11479
- ChEBI: 2439
- KNApSAcK: C00003206
- J-GLOBAL: J12.816C
